Organism: Homo sapiens

Complexes listed under this subunit:
1. [this subunit] x2 [PDB; PDB:4haf, PDB:7lus, PDB:4l4j]

Subunit: IGHG2